Pathway figure: Network analysis by Ingenuity®Pathway Analysis (IPA) indicated molecules associated with rheumatic disease and inflammation of joint
Paper: Deduction of Novel Genes Potentially Involved in Osteoblasts of Rheumatoid Arthritis Using Next-Generation Sequencing and Bioinformatic Approaches. Yi-Jen Chen, et al. Int J Mol Sci. 2017 Nov;18(11):2396. PMC5713364, Figure 6
Text mining of the figure suggests these Homo sapiens genes: BDKRB1, AKAP12, ADAMTS12, PLG, CREB5, SESN3, RGS5, PPARG, GPC1, NOTCH2, MIR17HG, KCTD20, KLKB1

Caption: Network analysis by Ingenuity®Pathway Analysis (IPA) indicated molecules associated with rheumatic disease and inflammation of joint. The network analysis was performed by IPA software to indicate networks involved in the 13 candidate genes from rheumatoid arthritis (RA) osteoblasts. Ten of the 13 candidate genes were grouped in one network associated with cardiovascular system development and function, cellular development, cellular growth and proliferation. Molecules including ADAMTS12, BDKRB1, BDKRB2, BMP1, FGF2, FOXO1, KCTD20, NOTCH4, PPARG, TGFB1 and miR-146a-5p were associated with rheumatic disease and inflammation of joint in the network, as indicated in purple frames. Molecules in green indicated down-regulated expressions, and molecules in red indicated up-regulated expressions in RA osteoblasts compared to normal osteoblasts. The green and red color scales disclosed the relative gene expression values of RA to normal osteoblasts.
